MNXR160221: Phosphonoacetaldehyde hydrolase

Reaction: Phosphonoacetaldehyde + H2O = acetaldehyde + phosphate
Not balanced or not checked.
Compounds:
- Phosphonoacetaldehyde (MNXM1093688; biggM:pald)
- H2O (WATER; mnx:WATER), H2O, charge 0, SMILES [H]O[H]
- acetaldehyde (MNXM75; chebi:15343), C2H4O, charge 0, SMILES CC=O
- phosphate (MNXM9; chebi:43474), HO4P, charge -2, SMILES [H]OP(=O)([O-])[O-]

The same reaction in each source database:
- BiGG PALDP (Phosphonoacetaldehyde hydrolase): Acetaldehyde + Phosphate = H2O H2O + Phosphonoacetaldehyde
